ATP synthase subunit b (atpF, b3736, UniProt P0ABA0); also called ATP synthase F(0) sector subunit b, ATPase subunit I, F-type ATPase subunit b, F-ATPase subunit b

Organism: Escherichia coli K-12 MG1655
Location: Cell inner membrane; Single-pass membrane protein
General function: Involved in hydrogen ion transmembrane transporter activity
Specific function: Component of the F(0) channel, it forms part of the peripheral stalk, linking F(1) to F(0)

Pathways:
Oxidative phosphorylation (PW000919); purine nucleotides de novo biosynthesis (PW000910); purine nucleotides de novo biosynthesis 1435709748 (PW000960); purine nucleotides de novo biosynthesis 2 (PW002033)

Reactions:
Adenosine diphosphate + Phosphate + 4 Hydrogen ion + ADP <=> Water + 3 Hydrogen ion + Adenosine triphosphate

Metabolites:
Adenosine triphosphate; ADP; Hydrogen ion; Phosphate; Water

Gene Ontology:
Component: macromolecular complex; protein complex; proton-transporting ATP synthase complex, coupling factor F(o); proton-transporting two-sector ATPase complex, proton-transporting domain
Function: cation transmembrane transporter activity; hydrogen ion transmembrane transporter activity; inorganic cation transmembrane transporter activity; ion transmembrane transporter activity; monovalent inorganic cation transmembrane transporter activity; substrate-specific transmembrane transporter activity; transmembrane transporter activity; transporter activity
Process: ATP biosynthetic process; ATP synthesis coupled proton transport; cellular nitrogen compound metabolic process; metabolic process; nitrogen compound metabolic process; nucleobase, nucleoside and nucleotide metabolic process; nucleobase, nucleoside, nucleotide and nucleic acid metabolic process; nucleoside phosphate metabolic process; nucleotide metabolic process; purine nucleoside triphosphate biosynthetic process; purine nucleotide biosynthetic process; purine nucleotide metabolic process; purine ribonucleoside triphosphate biosynthetic process

References:
PMID 9278503, PMID 7686882, PMID 10336456, PMID 6272190, PMID 16738553, PMID 6301339, PMID 6277311, PMID 6458296, PMID 1682301, PMID 6278247, PMID 2861200, PMID 16079137, PMID 6395859